Cholinesterase (gene BCHE, UniProt P32749, BMDBP00835)

Organism: Bos taurus
Type: enzyme
EC: 3.1.1.8
General function: Lipid transport and metabolism
Specific function: Esterase with broad substrate specificity. Contributes to the inactivation of the neurotransmitter acetylcholine. Can degrade neurotoxic organophosphate esters (By similarity).

Associated metabolites
Choline